A lipid-related gene of Homo sapiens (LIPID MAPS Proteome Database).

EC Number: 3.2.1.45
Summary: This gene encodes a lysosomal membrane protein that cleaves the beta-glucosidic linkage of glycosylceramide, an intermediate in glycolipid metabolism. Mutations in this gene cause Gaucher disease, a lysosomal storage disease characterized by an accumulation of glucocerebrosides. A related pseudogene is approximately 12 kb downstream of this gene on chromosome 1. Alternative splicing results in multiple transcript variants. [provided by RefSeq, Jan 2010]
Catalytic Activity: D-glucosyl-N-acylsphingosine + H(2)O = D- glucose + N-acylsphingosine.
Disease: Gaucher disease 1 (GD1) [MIM
Disease: Gaucher disease 2 (GD2) [MIM
Disease: Gaucher disease 3C (GD3C) [MIM
Disease: Gaucher disease 3 (GD3) [MIM
Disease: Gaucher disease (GD) [MIM
Disease: Gaucher disease perinatal lethal (GDPL) [MIM
Disease: Note=Perinatal lethal Gaucher disease is associated with non-immune hydrops fetalis, a generalized edema of the fetus with fluid accumulation in the body cavities due to non-immune causes. Non-immune hydrops fetalis is not a diagnosis in itself but a symptom, a feature of many genetic disorders, and the end-stage of a wide variety of disorders.
Disease: Parkinson disease (PARK) [MIM
Enzyme Regulation: Requires saposin-C and anionic phospholipids for activity.
Similarity: Belongs to the glycosyl hydrolase 30 family.
Subcellular Location: Lysosome membrane {ECO
Subunit: Interacts with saposin-C. Interacts with SCARB2. {ECO
KEGG pathways: Lysosome; Metabolic pathways; Sphingolipid metabolism
Reactome pathways: Glycosphingolipid metabolism
GO function: glucosylceramidase activity (IDA); receptor binding (ISS)
GO process: carbohydrate metabolic process (IEA); cell death (IEA); cellular response to tumor necrosis factor (IMP); ceramide biosynthetic process (IMP); glucosylceramide catabolic process (IMP); glycosphingolipid metabolic process (TAS); negative regulation of inflammatory response (IC); negative regulation of interleukin-6 production (IDA); negative regulation of MAP kinase activity (IMP); positive regulation of protein dephosphorylation (IMP); regulation of water loss via skin (IEA); response to estrogen (IEA); response to glucocorticoid (IEA); response to pH (IEA); response to testosterone (IEA); response to thyroid hormone (IEA); skin morphogenesis (IEA); small molecule metabolic process (TAS); sphingolipid metabolic process (TAS); sphingosine biosynthetic process (IMP); termination of signal transduction (IMP)
GO component: extracellular vesicular exosome (IDA); lysosomal lumen (ISS); lysosomal membrane (IDA)
Domains: Glycoside hydrolase superfamily; Glycoside hydrolase, catalytic domain; Glycoside hydrolase, family 30; Glycosyl hydrolase, family 13, all-beta

Name of this entry: GBA, glucosidase, beta, acid (Homo sapiens).